MNXR144367: ribonucleoside-triphosphate reductase (thioredoxin)

Reaction: CTP + dihydrolipoic acid = (R)-lipoate + H(+) + dCTP + H2O
Mass and charge balanced.
EC numbers: 1.17.4.2 (ribonucleoside-triphosphate reductase (thioredoxin))

The same reaction in each source database:
- SABIO-RK 12145: CTP + Dihydrolipoate = H2O + dCTP + Lipoate
